CymR regulon
Clostridium acetobutylicum ATCC 824, RegPrecise 3

Biological process: Cysteine metabolism
Regulator family: Rrf2
Regulator locus tag: CAC2236
Regulog: CymR - Clostridia-1
Regulator type: Transcription factor
Regulation mode: repressor
Size: 20 genes in 6 operons
Method: comparative genomics reconstruction; positions are relative to the first gene's start codon

Regulated operons:
Operon metY-cysC-aprA-aprB-CAC0106-CAC0107-CAC0108-cysD-cysN
  Sites: ATATTCATATTAATATAGTAGGAATTA at -277 (score 5.7); CATTACATAGTAAAGTAATATGTTTTA at -77 (score 5)
  metY (CAC0102): O-acetylhomoserine sulfhydrylase (EC 2.5.1.49) / O-succinylhomoserine sulfhydrylase (EC 2.5.1.48)
  cysC (CAC0103): Adenylylsulfate kinase (EC 2.7.1.25)
  aprA (CAC0104): Adenylylsulfate reductase alpha-subunit (EC 1.8.99.2)
  aprB (CAC0105): Adenylylsulfate reductase beta-subunit (EC 1.8.99.2)
  CAC0106: ABC-type probable sulfate transporter, periplasmic binding protein
  CAC0107: ABC-type probable sulfate transporter, ATPase component
  CAC0108: ABC-type nitrate/sulfonate/bicarbonate transport system, permease component
  cysD (CAC0109): Sulfate adenylyltransferase subunit 2 (EC 2.7.7.4)
  cysN (CAC0110): Sulfate adenylyltransferase subunit 1 (EC 2.7.7.4)
Operon CAC0878-CAC0879-CAC0880
  Site: TTAAACATATTAGTTTAGTAGGTATTT at -70 (score 5.8)
  CAC0878: Cysteine ABC transporter permease component
  CAC0879: Cysteine ABC transporter, ATPase component
  CAC0880: Cysteine ABC transporter, substrate-binding protein
Operon cymR
  Site: AAAATTCTACTTGACAAGTAAAATTTT at -86 (score 5.3)
  cymR (CAC2236): Predicted transcriptional regulator of cysteine synthase, Rrf2 family
Operon CAC3325-CAC3326-CAC3327
  Site: GTATACCTACTTGTATACTAGGAATAT at -354 (score 5.6)
  CAC3325: L-Cystine ABC transporter, periplasmic cystine-binding protein TcyA
  CAC3326: L-Cystine ABC transporter, permease protein TcyB
  CAC3327: L-Cystine ABC transporter, ATP-binding protein TcyC
Operon cysK
  Site: ATATTCCTAGTAAACAAATGTGTTTAA at -49 (score 5.8)
  cysK (CAC2235): Cysteine synthase (EC 2.5.1.47)
Operon ubiG-mccB-CAC0931
  Site: AAAAACCTACTTATCAGATATGAAAAA at -473 (score 5.4)
  ubiG (CAC0929): SAM-dependent methlytransferase UbiG
  mccB (CAC0930): Cystathionine gamma-lyase (EC 4.4.1.1)
  CAC0931: Cystathionine beta-synthase (EC 4.2.1.22)
